# (S)-stylopine/(S)-canadine/(S)-nandinine synthase
KEGG ortholog K13395
Symbol: CYP719A1_2_3_13
EC: 1.14.19.64, 1.14.19.68, 1.14.19.73

Reactions catalysed
* Isocorypalmine + [Reduced NADPH---hemoprotein reductase] + Oxygen <=> (S)-Canadine + [Oxidized NADPH---hemoprotein reductase] + 2 H2O (R04400)
* (S)-Cheilanthifoline + [Reduced NADPH---hemoprotein reductase] + Oxygen <=> Stylopine + [Oxidized NADPH---hemoprotein reductase] + 2 H2O (R04690)

Pathways
* Isoquinoline alkaloid biosynthesis (map00950)
* Metabolic pathways (map01100)
* Biosynthesis of secondary metabolites (map01110)

Modules
* Sanguinarine biosynthesis, (S)-reticuline => sanguinarine (M00945)
* Noscapine biosynthesis, (S)-reticuline => noscapine (M00946)

Functional classification
* KEGG Orthology (KO) > Brite Hierarchies > Protein families: metabolism > Cytochrome P450
* Enzymes > 1. Oxidoreductases > 1.14  Acting on paired donors, with incorporation or reduction of molecular oxygen > 1.14.19  With oxidation of a pair of donors resulting in the reduction of O2 to two molecules of water > 1.14.19.64  (S)-stylopine synthase
* Enzymes > 1. Oxidoreductases > 1.14  Acting on paired donors, with incorporation or reduction of molecular oxygen > 1.14.19  With oxidation of a pair of donors resulting in the reduction of O2 to two molecules of water > 1.14.19.68  (S)-canadine synthase
* Enzymes > 1. Oxidoreductases > 1.14  Acting on paired donors, with incorporation or reduction of molecular oxygen > 1.14.19  With oxidation of a pair of donors resulting in the reduction of O2 to two molecules of water > 1.14.19.73  (S)-nandinine synthase
* Cytochrome P450 > Cytochrome P450, plant type > CYP719 family

Cross-references
* GO: 0047052 0047056 0102632

References
* Samanani N et al. Cell type-specific localization of transcripts encoding nine consecutive enzymes involved in protoberberine alkaloid biosynthesis. Plant Cell 17:915-26 (2005) PMID:15722473 [CYP719A]
* Ikezawa N et al. Molecular cloning and characterization of CYP719, a methylenedioxy bridge-forming enzyme that belongs to a novel P450 family, from cultured Coptis japonica cells. J Biol Chem 278:38557-65 (2003) PMID:12732624 [CYP719A1]
* Ikezawa N et al. Molecular cloning and characterization of methylenedioxy bridge-forming enzymes involved in stylopine biosynthesis in Eschscholzia californica. FEBS J 274:1019-35 (2007) PMID:17250743 [CYP719A2 CYP719A3]
* Diaz Chavez ML et al. Characterization of two methylenedioxy bridge-forming cytochrome P450-dependent enzymes of alkaloid formation in the Mexican prickly poppy Argemone mexicana. Arch Biochem Biophys 507:186-93 (2011) PMID:21094631 [CYP719A13]
